One subsystem of Recon3D flux-consistent model, a genome-scale metabolic model of Homo sapiens, version 3.01: 22 reactions and 20 genes.

1. Beta-N-Acetylglucosaminylglycopeptide Beta-1, 4-Galactosyltransferase, Golgi, EC 2.4.1.38
   2 Uridine-5'-Diphosphate-D-Galactose + Core 4 -> 2 H+ + 2 Uridine Diphosphate + Keratan Sulfate Ii Biosynthesis, Precursor 1  (Golgi apparatus)
   Genes: B4GALT3 or B4GALT2 or B4GALT2 or B4GALT1 or B4GALT5
   Evidence: PMID 10747980, 12512857, 1903938, 3094506, 3144273, 9405390, 9435216
   Note: Keratan sulfate II biosynthesis NCD

2. Beta-Galactoside Alpha-2, 3-Sialyltransferase, EC 2.4.99.4
   Cytidine-5'-Monophosphate-N-Acetyl-Beta-Neuraminate + Keratan Sulfate Ii Biosynthesis, Precursor 1 -> H+ + Keratan Sulfate Ii Boisynthesis, Precursor 2 + Cytidine 5'-Monophosphate  (Golgi apparatus)
   Genes: ST3GAL4 or ST3GAL1 or ST3GAL2 or ST3GAL1
   Evidence: PMID 10504389, 7901202, 8027041, 8288606, 8920913

3. N-Acetyllactosaminide Beta-1, 3-N-Acetylglucosaminyltransferase, Golgi Apparatus, EC 2.4.1.149
   Uridine-5'-Diphosphate-N-Acetyl-Alpha-D-Glucosamine + Keratan Sulfate Ii Boisynthesis, Precursor 2 -> H+ + Uridine Diphosphate + Keratan Sulfate Ii Biosynthesis, Precursor 3  (Golgi apparatus)
   Genes: B3GNT4 or B3GNT2 or B4GAT1 or QTGAL or B3GNT8 or B3GNT7 or B3GNT8 or B3GNT2 or B3GNT3
   Evidence: PMID 10747980, 11042166, 12061784, 12512857, 15560372, 15620693, 9405606

4. Beta-N-Acetylglucosaminylglycopeptide Beta-1, 4-Galactosyltransferase, Golgi, EC 2.4.1.38
   Uridine-5'-Diphosphate-D-Galactose + Keratan Sulfate Ii Biosynthesis, Precursor 3 -> H+ + Uridine Diphosphate + Keratan Sulfate Ii Biosynthesis, Precursor 4  (Golgi apparatus)
   Genes: B4GALT5 or B4GALT2 or B4GALT3 or B4GALT2 or B4GALT1
   Evidence: PMID 10747980, 12512857, 1903938, 3094506, 3144273, 9405390, 9435216
   Note: Keratan sulfate II biosynthesis NCD

5. N-Acetyllactosaminide Beta-1, 3-N-Acetylglucosaminyltransferase, Golgi Apparatus, EC 2.4.1.149
   Uridine-5'-Diphosphate-N-Acetyl-Alpha-D-Glucosamine + Keratan Sulfate Ii Biosynthesis, Precursor 4 -> H+ + Uridine Diphosphate + Keratan Sulfate Ii Biosynthesis, Precursor 5  (Golgi apparatus)
   Genes: B3GNT2 or B4GAT1 or B3GNT2 or B3GNT8 or B3GNT7 or B3GNT8 or QTGAL or B3GNT4 or B3GNT3
   Evidence: PMID 10747980, 11042166, 12061784, 12512857, 15560372, 15620693, 9405606

6. Galactose/N-Acetylglucosamine 6-O-Sulfotransferase, Golgi Apparatus, EC 2.8.2.5
   Keratan Sulfate Ii Biosynthesis, Precursor 5 + 3'-Phosphoadenylyl Sulfate -> H+ + Keratan Sulfate Ii Biosynthesis, Precursor 6 + Adenosine 3,5-Bismonophosphate  (Golgi apparatus)
   Genes: CHST5 or CHST2 or CHST5 or CHST4 or CHST6
   Evidence: PMID 10330415, 10491328, 10913333, 11278593, 12403612, 12855678, 9722682

7. Beta-N-Acetylglucosaminylglycopeptide Beta-1, 4-Galactosyltransferase, Golgi, EC 2.4.1.38
   Uridine-5'-Diphosphate-D-Galactose + Keratan Sulfate Ii Biosynthesis, Precursor 6 -> H+ + Uridine Diphosphate + Keratan Sulfate Ii Biosynthesis, Precursor 7  (Golgi apparatus)
   Genes: B4GALT3 or B4GALT1 or B4GALT2 or B4GALT2 or B4GALT5
   Evidence: PMID 10747980, 12512857, 1903938, 3094506, 3144273, 9405390, 9435216
   Note: Keratan sulfate II biosynthesis NCD

8. N-Acetyllactosaminide Beta-1, 3-N-Acetylglucosaminyltransferase, Golgi Apparatus, EC 2.4.1.149
   Uridine-5'-Diphosphate-N-Acetyl-Alpha-D-Glucosamine + Keratan Sulfate Ii Biosynthesis, Precursor 7 -> H+ + Uridine Diphosphate + Keratan Sulfate Ii Biosynthesis, Precursor 8  (Golgi apparatus)
   Genes: B3GNT2 or B4GAT1 or B3GNT2 or B3GNT8 or B3GNT7 or B3GNT8 or QTGAL or B3GNT4 or B3GNT3
   Evidence: PMID 10747980, 11042166, 12061784, 12512857, 15560372, 15620693, 9405606

9. Galactose/N-Acetylglucosamine 6-O-Sulfotransferase, Golgi Apparatus, EC 2.8.2.5
   Keratan Sulfate Ii Biosynthesis, Precursor 8 + 3'-Phosphoadenylyl Sulfate -> H+ + Keratan Sulfate Ii Biosynthesis, Precursor 9 + Adenosine 3,5-Bismonophosphate  (Golgi apparatus)
   Genes: CHST5 or CHST2 or CHST5 or CHST4 or CHST6
   Evidence: PMID 10330415, 10491328, 10913333, 11278593, 12403612, 12855678, 9722682

10. Beta-N-Acetylglucosaminylglycopeptide Beta-1, 4-Galactosyltransferase, Golgi, EC 2.4.1.38
   Uridine-5'-Diphosphate-D-Galactose + Keratan Sulfate Ii Biosynthesis, Precursor 9 -> H+ + Uridine Diphosphate + Keratan Sulfate Ii Biosynthesis, Precursor 10  (Golgi apparatus)
   Genes: B4GALT3 or B4GALT1 or B4GALT2 or B4GALT2 or B4GALT5
   Evidence: PMID 10747980, 12512857, 3094506, 3144273, 9405390, 9435216
   Note: Keratan sulfate II biosynthesis NCD

11. Galactose/N-Acetylglucosamine 6-O-Sulfotransferase, Golgi Apparatus, EC 2.8.2.5
   Keratan Sulfate Ii Biosynthesis, Precursor 10 + 3'-Phosphoadenylyl Sulfate -> H+ + Adenosine 3,5-Bismonophosphate + Keratan Sulfate Ii (Core 4-Linked)  (Golgi apparatus)
   Genes: CHST1 or CHST3
   Evidence: PMID 12403612, 8991509, 9405439, 9714738

12. Beta-Galactoside Alpha-2, 3-Sialyltransferase (Core 2), EC 2.4.99.4
   Core 2 + Cytidine-5'-Monophosphate-N-Acetyl-Beta-Neuraminate -> H+ + Cytidine 5'-Monophosphate + Keratan Sulfate Ii Biosynthesis, Precursor 1  (Golgi apparatus)
   Genes: ST3GAL4 or ST3GAL1 or ST3GAL2 or ST3GAL1
   Evidence: PMID 10504389, 7901202, 8027041, 8288606, 8920913

13. Beta-N-Acetylglucosaminylglycopeptide Beta-1, 4-Galactosyltransferase, Golgi, EC 2.4.1.38
   Uridine-5'-Diphosphate-D-Galactose + Keratan Sulfate Ii Biosynthesis, Precursor 1 -> H+ + Uridine Diphosphate + Keratan Sulfate Ii Biosynthesis, Precursor 2  (Golgi apparatus)
   Genes: B4GALT3 or B4GALT1 or B4GALT2 or B4GALT2 or B4GALT5
   Evidence: PMID 12512857, 1903938, 3094506, 3144273, 9405390, 9435216
   Note: Keratan sulfate II biosynthesis NCD

14. N-Acetyllactosaminide Beta-1, 3-N-Acetylglucosaminyltransferase, Golgi Apparatus, EC 2.4.1.149
   Uridine-5'-Diphosphate-N-Acetyl-Alpha-D-Glucosamine + Keratan Sulfate Ii Biosynthesis, Precursor 2 -> H+ + Uridine Diphosphate + Keratan Sulfate Ii Biosynthesis, Precursor 3  (Golgi apparatus)
   Genes: B4GAT1 or B3GNT2 or B3GNT7 or B3GNT8 or B3GNT8 or QTGAL or B3GNT3 or B3GNT2 or B3GNT4
   Evidence: PMID 10747980, 11042166, 12061784, 12512857, 15560372, 15620693, 9405606

15. Beta-N-Acetylglucosaminylglycopeptide Beta-1, 4-Galactosyltransferase, Golgi, EC 2.4.1.38
   Uridine-5'-Diphosphate-D-Galactose + Keratan Sulfate Ii Biosynthesis, Precursor 3 -> H+ + Uridine Diphosphate + Keratan Sulfate Ii Biosynthesis, Precursor 4  (Golgi apparatus)
   Genes: B4GALT3 or B4GALT1 or B4GALT2 or B4GALT2 or B4GALT5
   Evidence: PMID 12512857, 1903938, 3094506, 3144273, 9405390, 9435216
   Note: Keratan sulfate II biosynthesis NCD

16. N-Acetyllactosaminide Beta-1, 3-N-Acetylglucosaminyltransferase, Golgi Apparatus, EC 2.4.1.149
   Uridine-5'-Diphosphate-N-Acetyl-Alpha-D-Glucosamine + Keratan Sulfate Ii Biosynthesis, Precursor 4 -> H+ + Uridine Diphosphate + Keratan Sulfate Ii Biosynthesis, Precursor 5  (Golgi apparatus)
   Genes: B3GNT4 or B3GNT8 or B4GAT1 or QTGAL or B3GNT8 or B3GNT7 or B3GNT3 or B3GNT2 or B3GNT2
   Evidence: PMID 10747980, 11042166, 12061784, 12512857, 15560372, 15620693, 9405606

17. Galactose/N-Acetylglucosamine 6-O-Sulfotransferase, Golgi Apparatus, EC 3.1.6.12
   Keratan Sulfate Ii Biosynthesis, Precursor 5 + 3'-Phosphoadenylyl Sulfate -> H+ + Keratan Sulfate Ii Biosynthesis, Precursor 6 + Adenosine 3,5-Bismonophosphate  (Golgi apparatus)
   Genes: CHST5 or CHST2 or CHST5 or CHST4 or CHST6
   Evidence: PMID 10330415, 10491328, 10913333, 11278593, 12403612, 12855678, 9722682

18. Beta-N-Acetylglucosaminylglycopeptide Beta-1, 4-Galactosyltransferase, Golgi, EC 2.4.1.38
   Uridine-5'-Diphosphate-D-Galactose + Keratan Sulfate Ii Biosynthesis, Precursor 6 -> H+ + Uridine Diphosphate + Keratan Sulfate Ii Biosynthesis, Precursor 7  (Golgi apparatus)
   Genes: B4GALT3 or B4GALT1 or B4GALT2 or B4GALT2 or B4GALT5
   Evidence: PMID 12512857, 1903938, 3094506, 3144273, 9405390, 9435216
   Note: Keratan sulfate II biosynthesis NCD

19. N-Acetyllactosaminide Beta-1, 3-N-Acetylglucosaminyltransferase, Golgi Apparatus, EC 2.4.1.149
   Uridine-5'-Diphosphate-N-Acetyl-Alpha-D-Glucosamine + Keratan Sulfate Ii Biosynthesis, Precursor 7 -> H+ + Uridine Diphosphate + Keratan Sulfate Ii Biosynthesis, Precursor 8  (Golgi apparatus)
   Genes: B3GNT3 or B4GAT1 or B3GNT8 or B3GNT2 or B3GNT4 or B3GNT8 or B3GNT2 or B3GNT7 or QTGAL
   Evidence: PMID 10747980, 11042166, 12061784, 12512857, 15560372, 15620693, 9405606

20. Galactose/N-Acetylglucosamine 6-O-Sulfotransferase, Golgi Apparatus
   Keratan Sulfate Ii Biosynthesis, Precursor 8 + 3'-Phosphoadenylyl Sulfate -> H+ + Keratan Sulfate Ii Biosynthesis, Precursor 9 + Adenosine 3,5-Bismonophosphate  (Golgi apparatus)
   Genes: CHST5 or CHST2 or CHST5 or CHST4 or CHST6
   Evidence: PMID 10330415, 10491328, 10913333, 11278593, 12403612, 12855678, 9722682

21. Beta-N-Acetylglucosaminylglycopeptide Beta-1, 4-Galactosyltransferase, Golgi, EC 2.4.1.38
   Uridine-5'-Diphosphate-D-Galactose + Keratan Sulfate Ii Biosynthesis, Precursor 9 -> H+ + Uridine Diphosphate + Keratan Sulfate Ii Biosynthesis, Precursor 10  (Golgi apparatus)
   Genes: B4GALT5 or B4GALT1 or B4GALT2 or B4GALT2 or B4GALT3
   Evidence: PMID 12512857, 1903938, 3094506, 3144273, 9405390, 9435216
   Note: Keratan sulfate II biosynthesis NCD

22. Galactose/N-Acetylglucosamine 6-O-Sulfotransferase, Golgi Apparatus
   Keratan Sulfate Ii Biosynthesis, Precursor 10 + 3'-Phosphoadenylyl Sulfate -> H+ + Adenosine 3,5-Bismonophosphate + Keratan Sulfate Ii (Core 2-Linked)  (Golgi apparatus)
   Genes: CHST1 or CHST3
   Evidence: PMID 12403612, 8991509, 9405439, 9714738

Subsystem: Keratan sulfate synthesis